ginsenoside Rk1
Homo sapiens, Comparative Toxicogenomics Database, MeSH C472077

Ginsenoside Rk1 results in decreased expression of protein:
- BCL2, CCND1, CDK4, MKI67 (PMID 30797898)

Ginsenoside Rk1 results in increased expression of protein:
- BAX, CDKN1A, TP53 (PMID 30797898)

Ginsenoside Rk1 results in increased cleavage of protein:
- CASP3, CASP8, CASP9 (PMID 30797898)

Ginsenoside Rk1 results in decreased phosphorylation of protein:
- AKT1, MTOR (PMID 30797898)

Ginsenoside Rk1 results in increased expression of mRNA:
- BAX (PMID 30797898)

Ginsenoside Rk1 results in decreased expression of mRNA:
- BCL2 (PMID 30797898)

Interactions in context:
- Acetylcysteine inhibits the reaction [ginsenoside Rk1 results in decreased phosphorylation of AKT1 protein] (PMID 30797898)
- INS protein inhibits the reaction [ginsenoside Rk1 results in decreased phosphorylation of AKT1 protein] (PMID 30797898)
- Acetylcysteine inhibits the reaction [ginsenoside Rk1 results in increased expression of BAX protein] (PMID 30797898)
- benzyloxycarbonyl-valyl-alanyl-aspartyl-fluoromethane inhibits the reaction [ginsenoside Rk1 results in increased expression of BAX protein] (PMID 30797898)
- Acetylcysteine inhibits the reaction [ginsenoside Rk1 results in decreased expression of BCL2 protein] (PMID 30797898)
- benzyloxycarbonyl-valyl-alanyl-aspartyl-fluoromethane inhibits the reaction [ginsenoside Rk1 results in decreased expression of BCL2 protein] (PMID 30797898)
- benzyloxycarbonyl-valyl-alanyl-aspartyl-fluoromethane inhibits the reaction [ginsenoside Rk1 results in increased cleavage of CASP3 protein] (PMID 30797898)
- INS protein inhibits the reaction [ginsenoside Rk1 results in decreased phosphorylation of MTOR protein] (PMID 30797898)
- Acetylcysteine inhibits the reaction [ginsenoside Rk1 results in decreased phosphorylation of MTOR protein] (PMID 30797898)

Effects on cell and tissue processes:
- ginsenoside Rk1 results in increased apoptotic process, in Breast, Cell Line, Tumor (PMID 30797898)
- benzyloxycarbonyl-valyl-alanyl-aspartyl-fluoromethane inhibits the reaction [ginsenoside Rk1 results in decreased cell growth], in Breast, Cell Line, Tumor (PMID 30797898)
- ginsenoside Rk1 results in decreased cell growth, in Breast, Cell Line, Tumor (PMID 30797898)
- INS protein inhibits the reaction [ginsenoside Rk1 results in decreased cell growth], in Breast, Cell Line, Tumor (PMID 30797898)
- Acetylcysteine inhibits the reaction [ginsenoside Rk1 results in increased cytochrome c biosynthetic process], in Breast, Cell Line, Tumor (PMID 30797898)
- benzyloxycarbonyl-valyl-alanyl-aspartyl-fluoromethane inhibits the reaction [ginsenoside Rk1 results in increased cytochrome c biosynthetic process], in Breast, Cell Line, Tumor (PMID 30797898)
- ginsenoside Rk1 results in increased cytochrome c biosynthetic process, in Breast, Cell Line, Tumor (PMID 30797898)
- ginsenoside Rk1 results in increased G0 to G1 transition, in Breast, Cell Line, Tumor (PMID 30797898)
- [ginsenoside Rk1 results in increased negative regulation of mitotic cell cycle] which results in increased G0 to G1 transition, in Breast, Cell Line, Tumor (PMID 30797898)
- ginsenoside Rk1 results in decreased G2/M transition of mitotic cell cycle, in Breast, Cell Line, Tumor (PMID 30797898)
- [ginsenoside Rk1 results in increased negative regulation of mitotic cell cycle] which results in decreased G2/M transition of mitotic cell cycle, in Breast, Cell Line, Tumor (PMID 30797898)
- [ginsenoside Rk1 results in increased negative regulation of mitotic cell cycle] which results in decreased mitotic S phase, in Breast, Cell Line, Tumor (PMID 30797898)
- ginsenoside Rk1 results in increased negative regulation of mitotic cell cycle, in Breast, Cell Line, Tumor (PMID 30797898)
- ginsenoside Rk1 results in increased reactive oxygen species biosynthetic process, in Breast, Cell Line, Tumor (PMID 30797898)
- ginsenoside Rk1 affects regulation of mitochondrial membrane potential, in Breast, Cell Line, Tumor (PMID 30797898)
